Regulation of insulin-like growth factor 1 receptor signaling by microRNA-4458
Regulation of insulin-like growth factor 1 receptor signaling by microRNA-4458 in the development of lumbar disc degeneration. Zuo-Qing Liu, et al. Am J Transl Res. 2016;8(5):2309-2316. PMC4891443, F5

Schematic of the model. IGF-1 suppresses MMP3-mediated development of LDD through Akt-induced nuclear exclusion of FoxO1. MiR-4458 may suppress PI3k/Akt signaling pathway through 3’-UTR-inhibtion of IGF1R mRNA to promote development of LDD.

Possible Homo sapiens genes, matched automatically to the figure's text: IGF1, IGF1R, MMP3
